Methylosystem for Cancer Sieging Strategy
Methylosystem for Cancer Sieging Strategy. Shotaro Tatekawa, et al. Cancers (Basel). 2021 Oct;13(20):5088. PMC8534198, F5

Methylosystem in the tumor microenvironment. (A) Various cells exist in the tumor microenvironment, including cancer cells, immune cells, and cancer-associated fibroblasts. (B) Cancer cells possess activated one-carbon metabolism, which comprises the folate cycle, methionine cycle, and trans-sulfuration pathway. One-carbon metabolism collaborates with the Warburg and Hoffman effects. Cancer cells can secrete microRNAs with m6A from the RNA methylation pathway and MNAM from the NAD+ salvage pathway. METTL3 function is connected with NNMT in CD44v3 cancer cells []. (C) T cells have unique redox regulation as the trans-sulfuration pathway of one-carbon metabolism plays a critical role in the maintenance and execution of T cell function []. (D) Pathway of one-carbon metabolism plays a role in maintenance of CAFs, which communicate with surrounding cells including T cells and cancer cells. CAF, cancer-associated fibroblast; ODC, ornithine decarboxylase; FGFR, fibroblast growth factor receptor; EMT, epithelial-mesenchymal transition; bv, blood vessels; MNAM, 1-methylnicotinamide.
